Pathway: spermidine biosynthesis
Organism: Clostridioides difficile (strain 630) (Peptoclostridium difficile)

Class: Amine and polyamine biosynthesis

Sub-pathway: spermidine from putrescine
Step 1 of 1: Polyamine aminopropyltransferase, gene speE (CD630_08900), UniProt Q18A85, EC 2.5.1.16
  S-adenosyl 3-(methylsulfanyl)propylamine + putrescine = S-methyl-5'-thioadenosine + spermidine + H(+) [RHEA:12721]
  Location: Cytoplasm
  Function: Catalyzes the irreversible transfer of a propylamine group from the amino donor S-adenosylmethioninamine (decarboxy-AdoMet) to putrescine (1,4-diaminobutane) to yield spermidine.
  Evidence for the pathway: by sequence model
